Organism: Escherichia coli K-12 MG1655
Source: RegulonDB 14.5
Regulator type: transcription factor
Targets: 9 genes (0 activated, 9 repressed, 0 both)
Site symmetry: inverted-repeat
Sequences: binding site in capitals, flanks in lower case

Regulated transcription units and genes:
- glpABC (promoter glpAp, sigma70): glpA, anaerobic glycerol-3-phosphate dehydrogenase subunit A; glpB, anaerobic glycerol-3-phosphate dehydrogenase subunit B; glpC, anaerobic glycerol-3-phosphate dehydrogenase subunit C
    repressor, site tcataaattaAATGTGAATTGCCGCACACAttattaaata at -90.5 from the transcription start; confirmed evidence (a person inferred or reviewed a computer inference of sequence function based on similarity to a consensus sequence.; binding of purified proteins; site mutation). PMID 1556120, 8157609
    repressor, site agatttacaaAATGTTCAAAATGACGCATGaaatcacgtt at -50.5 from the transcription start; confirmed evidence (a person inferred or reviewed a computer inference of sequence function based on similarity to a consensus sequence.; binding of purified proteins; site mutation). PMID 1556120, 8157609
    repressor, site atcacgtttcACTTTCGAATTATGAGCGAAtatgcgcgaa at -18.5 from the transcription start; confirmed evidence (a person inferred or reviewed a computer inference of sequence function based on similarity to a consensus sequence.; binding of purified proteins; site mutation). PMID 1556120, 8157609
    repressor, site ttatgagcgaATATGCGCGAAATCAAACAAttcatgtttt at 1.5 from the transcription start; confirmed evidence (a person inferred or reviewed a computer inference of sequence function based on similarity to a consensus sequence.; binding of purified proteins; site mutation). PMID 1556120, 8157609
    repressor, site tactatggctAAATGGTAAAAAACGAACTTcagagggata at 41.5 from the transcription start; confirmed evidence (a person inferred or reviewed a computer inference of sequence function based on similarity to a consensus sequence.; binding of purified proteins; site mutation). PMID 1556120, 8157609
- glpD (promoter glpDp, sigma70): glpD, aerobic glycerol 3-phosphate dehydrogenase
    repressor, site aaaccggaaaTTAAGCGCGGATTCGAATATtctgactgtt at 455.5 from the transcription start; confirmed evidence (a person inferred or reviewed a computer inference of sequence function based on similarity to a consensus sequence.; binding of purified proteins; site mutation; gene expression analysis). PMID 8955388
    repressor, site cgggatcaacTGGTTTGCGTTTTGGCGCAAattcagtgtt at 414.5 from the transcription start; confirmed evidence (a person inferred or reviewed a computer inference of sequence function based on similarity to a consensus sequence.; binding of purified proteins; site mutation; gene expression analysis). PMID 8955388
    repressor, site tctttgctaaTATGTTCGATAACGAACATTtatgagcttt at -0.5 from the transcription start; strong evidence (a person inferred or reviewed a computer inference of sequence function based on similarity to a consensus sequence.; binding of purified proteins; gene expression analysis). PMID 3045087, 8955388, 8157609
    repressor, site taacgaacatTTATGAGCTTTAACGAAAGTgaatgagggc at 19.5 from the transcription start; strong evidence (a person inferred or reviewed a computer inference of sequence function based on similarity to a consensus sequence.; binding of purified proteins; gene expression analysis). PMID 3045087, 8955388, 8157609
- glpTQ (promoter glpTQp, sigma70): glpT, sn-glycerol 3-phosphate:phosphate antiporter; glpQ, glycerophosphoryl diester phosphodiesterase GlpQ
    repressor, site tatttaataaTGTGTGCGGCAATTCACATTtaatttatga at -41.5 from the transcription start; confirmed evidence (a person inferred or reviewed a computer inference of sequence function based on similarity to a consensus sequence.; binding of purified proteins; site mutation). PMID 1556120, 8157609
    repressor, site ttcggtatcgGATCGCTCGAATCCGCGCGTtttcctgccc at 348.5 from the transcription start; confirmed evidence (binding of purified proteins; site mutation; gene expression analysis). PMID 9179845
    repressor, site gaaattcatcATGGGTTCGGTATCGGATCGctcgaatccg at 333.5 from the transcription start; confirmed evidence (binding of purified proteins; site mutation; gene expression analysis). PMID 9179845
    repressor, site gattgcttatGGATTTTCGAAATTCATCATgggttcggta at 315.5 from the transcription start; confirmed evidence (binding of purified proteins; site mutation; gene expression analysis). PMID 9179845
    repressor, site tatccctctgAAGTTCGTTTTTTACCATTTagccatagta at -172.5 from the transcription start; confirmed evidence (a person inferred or reviewed a computer inference of sequence function based on similarity to a consensus sequence.; binding of purified proteins; site mutation). PMID 1556120, 9179845, 8157609
    repressor, site aaaacatgaaTTGTTTGATTTCGCGCATATtcgctcataa at -132.5 from the transcription start; confirmed evidence (a person inferred or reviewed a computer inference of sequence function based on similarity to a consensus sequence.; binding of purified proteins; site mutation). PMID 1556120, 9179845, 8157609
    repressor, site ttcgcgcataTTCGCTCATAATTCGAAAGTgaaacgtgat at -113.5 from the transcription start; confirmed evidence (a person inferred or reviewed a computer inference of sequence function based on similarity to a consensus sequence.; binding of purified proteins; site mutation). PMID 1556120, 9179845, 8157609
    repressor, site aacgtgatttCATGCGTCATTTTGAACATTttgtaaatct at -81.5 from the transcription start; confirmed evidence (a person inferred or reviewed a computer inference of sequence function based on similarity to a consensus sequence.; binding of purified proteins; site mutation). PMID 1556120, 9179845, 8157609
- glpFKX (promoter glpFp, sigma70): glpF, glycerol facilitator; glpK, glycerol kinase; glpX, fructose-1,6-bisphosphatase 2
    repressor, site atttctcgttTTTGCTCGTTAACGATAAGTttacagcatg at -17.5 from the transcription start; strong evidence (a person inferred or reviewed a computer inference of sequence function based on similarity to a consensus sequence.; binding of purified proteins). PMID 1372899
    repressor, site acacacatttTAAGTTCGATATTTCTCGTTtttgctcgtt at -37.5 from the transcription start; strong evidence (a person inferred or reviewed a computer inference of sequence function based on similarity to a consensus sequence.; binding of purified proteins). PMID 1372899
    repressor, site acgctcatttTATGACGAGGCACACACATTttaagttcga at -58.5 from the transcription start; strong evidence (a person inferred or reviewed a computer inference of sequence function based on similarity to a consensus sequence.; binding of purified proteins). PMID 1372899
    repressor, site gatggaataaATGGCGCGATAACGCTCATTttatgacgag at -79.5 from the transcription start; strong evidence (a person inferred or reviewed a computer inference of sequence function based on similarity to a consensus sequence.; binding of purified proteins). PMID 1372899
    repressor, site accagctcccGCGCGGTCGTAATGGATCACgatgccaata at 1001.5 from the transcription start; strong evidence (a person inferred or reviewed a computer inference of sequence function based on similarity to a consensus sequence.; binding of purified proteins). PMID 1372899
    repressor, site attagcgtgtCGCAGCGCGAATTTGAGCAAatctacccaa at 1043.5 from the transcription start; strong evidence (a person inferred or reviewed a computer inference of sequence function based on similarity to a consensus sequence.; binding of purified proteins). PMID 1372899

Regulon: GlpR regulon
The sn-Glycerol-3-phosphate repressor," GlpR, acts as the repressor of the glycerol-3-phosphate regulon, which is organized in different operons . However, the array of promoters repressed by GlpR has been expanded .This regulator is part of the glpEGR operon, yet it can also be constitutively expressed as an independent (glpR) transcription unit . In addition, the operons regulated are induced when Escherichia coli is grown in the presence of inductor, glycerol, or glycerol-3-phosphate (G3P), and the absence of glucose. In the absence of inductor, this repressor binds in tandem to inverted repeat sequences that consist of 20-nucleotide-long DNA target sites . In contrast, discovered operons whose regulation appears to be mediated by a single GlpR site per operon. Binding of GlpR to DNA is diminished in the presence of the inducers glycerol or G3P.
Encoded by: glpR
Also called: GlpR
Active forms: GlpR
Inactive forms: GlpR-glycerol, GlpR-glycerol-sn-3-phosphate
Effectors that inactivate it: glycerol, sn-glycerol 3-phosphate
